MNXR148167: 3,9-dihydroxypterocarpan 6a-monooxygenase

Reaction: (6aS,11aS)-3,6a,9-trihydroxypterocarpan + an oxidized flavin + H2O = (6aR,11aR)-3,9-dihydroxypterocarpan + a reduced flavin + O2
Not balanced or not checked.
Compounds:
- (6aS,11aS)-3,6a,9-trihydroxypterocarpan (MNXM1299; chebi:15649), C15H12O5, charge 0, SMILES OC1=CC2=C(C=C1)[C@@H]1OC3=C(C=CC(O)=C3)[C@]1(O)CO2
- an oxidized flavin (MNXM729100; chebi:60531), C12H8N4O2*, charge -1, SMILES [*]N1C2=CC(C)=C(C)C=C2N=C2C(=O)[N-]C(=O)N=C21
- H2O (WATER; mnx:WATER), H2O, charge 0, SMILES [H]O[H]
- (6aR,11aR)-3,9-dihydroxypterocarpan (MNXM2751; chebi:15648), C15H12O4, charge 0, SMILES OC1=CC=C2C(=C1)O[C@H]1C3=CC=C(O)C=C3OC[C@@H]21
- a reduced flavin (MNXM728238; chebi:62787), C12H11N4O2*, charge 0, SMILES [*]N1C2=CC(C)=C(C)C=C2NC2=C1NC(=O)NC2=O
- O2 (MNXM735438; chebi:15379), O2, charge 0, SMILES O=O
EC numbers: 1.14.14.93 (3,9-dihydroxypterocarpan 6a-monooxygenase)

The same reaction in each source database:
- MetaCyc RXN-4505: (6aR,11aR)-3,9-dihydroxypterocarpan + a reduced [NADPH-hemoprotein reductase] + dioxygen => (-)-glycinol + an oxidized [NADPH-hemoprotein reductase] + H2O
